3,4-Dihydroxyphenylacetic Acid
Drosophila melanogaster, Comparative Toxicogenomics Database, MeSH D015102

Effects on cell and tissue processes:
- [Curcumin analog inhibits the reaction [Rotenone results in increased dopamine catabolic process]] which results in decreased abundance of 3,4-Dihydroxyphenylacetic Acid, in Tissues (PMID 27535828)
- [Curcumin inhibits the reaction [Rotenone results in increased dopamine catabolic process]] which results in decreased abundance of 3,4-Dihydroxyphenylacetic Acid, in Tissues (PMID 27535828)
- [Rotenone results in increased dopamine catabolic process] which results in decreased abundance of 3,4-Dihydroxyphenylacetic Acid, in Tissues (PMID 27535828)
- 1-(1-acetyl-piperidine-4-yl)-3-adamantan-1-yl-urea inhibits the reaction [[Rotenone results in increased dopamine metabolic process] which results in decreased abundance of 3,4-Dihydroxyphenylacetic Acid], in Body Regions (PMID 30472438)
- [Rotenone results in increased dopamine metabolic process] which results in decreased abundance of 3,4-Dihydroxyphenylacetic Acid, in Body Regions (PMID 30472438)
